MNXR100110: Geranylgeranyl-chlorophyllide b reductase

Reaction: Geranylgeranyl-Chlorophyllide b + 3 NADPH = 3 NADP(+) + Chlorophyll b
Not balanced or not checked.
Compounds:
- Geranylgeranyl-Chlorophyllide b (MNXM148258; biggM:ggchldb)
- NADPH (MNXM738702; chebi:57783), C21H26N7O17P3, charge -4, SMILES NC(=O)C1=CN([C@@H]2O[C@H](COP(=O)([O-])OP(=O)([O-])OC[C@H]3O[C@@H](N4C=NC5=C4N=CN=C5N)[C@H](OP(=O)([O-])[O-])[C@@H]3O)[C@@H](O)[C@H]2O)C=CC1
- NADP(+) (MNXM5; chebi:58349), C21H25N7O17P3, charge -3, SMILES NC(=O)C1=CC=C[N+]([C@@H]2O[C@H](COP(=O)([O-])OP(=O)([O-])OC[C@H]3O[C@@H](N4C=NC5=C4N=CN=C5N)[C@H](OP(=O)([O-])[O-])[C@@H]3O)[C@@H](O)[C@H]2O)=C1
- Chlorophyll b (MNXM736590; biggM:chlb)

The same reaction in each source database:
- BiGG GGCHLDBR (Geranylgeranyl-chlorophyllide b reductase): Chlorophyll b + 3 Nicotinamide adenine dinucleotide phosphate = 3 H+ + Geranylgeranyl-Chlorophyllide b + 3 Nicotinamide adenine dinucleotide phosphate - reduced
